Metabolic changes induced by naringenin production in S
Gene Source Screening as a Tool for Naringenin Production in Engineered Saccharomyces cerevisiae. Rita Mark, et al. ACS Omega. 2019 Jul 31;4(7):12872-12879. PMC6682025, Figure 4

Metabolic changes induced by naringenin production in S. cerevisiae. The speculative enhanced pathway by naringenin producing strains (shown by orange arrows) mapped onto metabolic pathways (shown by gray arrows). Blue and red boxes demonstrate the decrease and increase of the targeted amino acid amount.

Candidate Homo sapiens genes, from OCR of the figure and alias matching: LYST
